HMGN2: pathway-derived functional interactions
Reactome functional interaction network. Organism: Homo sapiens.

- HMGN2 is acted on by [expression control] TP53.